Target: ZYG11B
Organism: Homo sapiens
Identifier: Q9C0D3
Protein name: Protein zyg-11 homolog B

Regulation collected from pathway and interaction resources:
AR (Androgen receptor) regulates transcription of ZYG11B [HTRIdb; PMID 20610535]
hsa-miR-620 targets the mRNA of ZYG11B [miRTarBase; PMID 35730627]
Binding partners, no direction known: CUL2 [HINT, HPRD, IntAct, SPIKE; PMID 17304241, 33961781]; ELOC [HPRD, SPIKE; PMID 17304241]

Intercellular roles and location: intracellular